MNXR200726: reaction in the MetaNetX namespace

Reaction: a short-chain carboxylate [side 1] = a short-chain carboxylate [side 2]
Mass and charge balanced. Transport between compartments.
Compounds:
- a short-chain carboxylate (MNXM148847; metacycM:Short-Chain-Carboxylates), CO2*, charge -1, SMILES [*]C(=O)[O-]

The same reaction in each source database:
- MetaCyc TRANS-RXN0-606: a short-chain carboxylate [inside] <=> a short-chain carboxylate [outside]
